Relations of Homo sapiens AIG1 in Comparative Toxicogenomics Database, through Pathway Commons
This database curates links between chemicals and genes. Its gene-to-gene pairs are inferred by rule, often only because both genes are linked to the same chemical, so the cited papers may not show a direct effect.

AIG1 has its expression controlled by INS [PMID 28628672]; NOG [PMID 27188386]; TGFB1 [PMID 30165855].
AIG1 has its state changed by AQP7 [PMID 11972053, 32406909]; AQP9 [PMID 11972053, 19341753, 32406909]; AS3MT [PMID 28537708, 32406909]; CTSL [PMID 23968587, 32406909]; GSTO1 [PMID 16930657, 32406909]; PNP [PMID 12928150, 19248796, 32406909]; SLCO1B1 [PMID 16479312, 32406909].
AIG1 is affected by 17beta-estradiol [PMID 30165855]; 2-methylcholine [PMID 21179406]; 3-isobutyl-1-methyl-7H-xanthine [PMID 28628672]; 4,4'-sulfonyldiphenol [PMID 28628672]; 5-aza-2'-deoxycytidine [PMID 23300844]; CGP 52608 [PMID 28238834]; CH-223191 [PMID 28655636]; O-methyleugenol [PMID 32234424]; aflatoxin B1 [PMID 19770486, 20106945, 22100608, 27153756, 33354967]; all-trans-retinoic acid [PMID 23724009]; aristolochic acid A [PMID 33212167]; arsenite(3-) [PMID 32406909]; atrazine [PMID 22378314, 31315571]; benzo[a]pyrene [PMID 20064835, 21632981, 21715664, 26238291, 27901495, 32234424]; calcitriol [PMID 16002434, 26485663]; chlorpyrifos [PMID 26299976]; cisplatin [PMID 23300844, 27392435]; cyclosporin A [PMID 20106945, 25562108]; dexamethasone [PMID 28628672]; dicrotophos [PMID 28302478]; dorsomorphin [PMID 27188386]; formaldehyde [PMID 23649840]; indometacin [PMID 28628672]; paracetamol [PMID 29067470]; phenylmercury acetate [PMID 26272509, 27188386].
AIG1 is affected by quercetin [PMID 21632981]; silicon dioxide [PMID 25895662]; sunitinib [PMID 31533062]; temozolomide [PMID 31758290]; trichostatin A [PMID 26272509, 27188386]; valproic acid [PMID 23179753, 24383497, 24935251, 25979313, 26272509, 27188386].
AIG1 is in a complex with G3BP1; RORA.